Rimantadine (INN)
KEGG drug D08483

[Properties]
* Formula: C12H21N
* Exact mass: 179.1674
* Mol weight: 179.30

[Efficacy]
* Antiviral, M2 protein inhibitor

[Targets]
* Influenza A virus M2

[Pathways of the targets]
* Viral genome structure (ko03230)
* Influenza A (ko05164)

[Class]
* Antiviral
* DG03029  Anti-influenza virus agent
* DG02841  Viral uncoating inhibitor

[Classification]
* Anatomical Therapeutic Chemical (ATC) classification > J ANTIINFECTIVES FOR SYSTEMIC USE > J05 ANTIVIRALS FOR SYSTEMIC USE > J05A DIRECT ACTING ANTIVIRALS > J05AC Cyclic amines > J05AC02 Rimantadine
* Drug groups > Antiviral > DG03029  Anti-influenza virus agent > DG02841  Viral uncoating inhibitor > DG00650  Rimantadine
* Antimicrobials > Antivirals > Entry, fusion or uncoating inhibitor > Influenza virus uncoating inhibitor

[Comment]
* Adamantane derivative
* Same as: C07236
* ATC code: J05AC02
* Chemical structure group: DG00650
* Product (DG00650): D00901<US>

[Cross-references]
* CAS: 13392-28-4
* PubChem: 96025169
* LigandBox: D08483
* NIKKAJI: J8.105A
